# Dlg4-Dlgap1-Shank1 complex

Organism: Rattus norvegicus
Source: CORUM
Cell line: brain
Purification: coimmunoprecipitation
Reference: PMID 10433269

Subunits (3):
- Shank1 (SH3 and multiple ankyrin repeat domains 1): SH3 and multiple ankyrin repeat domains protein 1
- Dlg4 (discs large MAGUK scaffold protein 4): Disks large homolog 4
- Dlgap1 (DLG associated protein 1): Disks large-associated protein 1 

Functions: postsynaptic density assembly
